Teichoic acid biosynthesis: steps and enzymes across species

Class: Cell wall biogenesis. Curated in 2 organisms.

Members:
- UDP-glucose 4-epimerase (EC 5.1.3.2, 5.1.3.7), 1 protein: UDP-alpha-D-glucose = UDP-alpha-D-galactose; UDP-N-acetyl-alpha-D-glucosamine = UDP-N-acetyl-alpha-D-galactosamine
- Choline-phosphate cytidylyltransferase (EC 2.7.7.15), 1 protein: phosphocholine + CTP + H(+) = CDP-choline + diphosphate
